Curated chemical-gene interactions, Comparative Toxicogenomics Database (part 5 of 21)
Organism: Mus musculus

- Irak4 (PMID 33706241)
- Mapt (PMID 32278051)

The compound affects the expression of:
- Ar, Esr1, Esr2 (PMID 23719926)

The compound results in decreased secretion of protein:
- Il10, Tgfb1 (PMID 31108126)
- Fshb (PMID 28393075)

The compound affects the methylation of gene:
- Glcci1 (PMID 21829099)
- Lhx8 (PMID 24458533)
- Stat3 (PMID 26542749)

The compound results in decreased methylation of exon:
- Gnas, Mest (PMID 30044229)
- Plagl1 (PMID 30073950)

The compound results in decreased expression of protein modified form:
- Camk2a, Mapk3 (PMID 29958887)

The compound affects the methylation of exon:
- Dnmt1 (PMID 23716699)
- Plagl1 (PMID 30044229)

The compound results in increased methylation of intron:
- Grb10, Plagl1 (PMID 30044229)

The compound affects the expression of mRNA alternative form:
- Rtl1 (PMID 21636974)
- Srebf1 (PMID 21932408)

The compound results in decreased folding of protein:
- Ar (PMID 28645579)

The compound binds to protein:
- Esr1 (PMID 11162928)

The compound results in decreased methylation of 5' UTR:
- Gnas (PMID 30044229)

The compound analog results in decreased activity of protein:
- Hif1a (PMID 20432243)

The compound affects the secretion of protein:
- Il17a (PMID 32911021)

The compound affects the secretion of:
- Ins1 (PMID 20488778)

The compound results in increased abundance of protein modified form:
- Kiss1 (PMID 36508816)

The compound results in decreased expression of protein alternative form:
- Krt10 (PMID 26903627)

The compound results in increased lipidation of protein:
- Map1lc3b (PMID 38326183)

The compound results in increased degradation of protein:
- Nfkbia (PMID 18521933)

The compound results in increased secretion of protein modified form:
- Pomc (PMID 30149043)

The compound binds to protein modified form:
- Ppara (PMID 28411541)

The compound affects the localization of mRNA:
- Sycp3 (PMID 22732146)

The compound affects the phosphorylation of protein:
- Tnni3 (PMID 31685870)

The compound analog results in decreased expression of mRNA:
- Vegfa (PMID 20432243)

Interactions in context:
- Flavonoids inhibits the reaction [the compound results in decreased expression of 3BHSD mRNA] (PMID 39239657)
- Flavonoids inhibits the reaction [the compound results in decreased expression of 3BHSD protein] (PMID 39239657)
- Genistein inhibits the reaction [the compound results in decreased methylation of A gene] (PMID 20568270)
- [the compound co-treated with LIF protein] results in decreased expression of ABCA1 mRNA (PMID 30951980)
- [Tetrachlorodibenzodioxin co-treated with the compound co-treated with 2,4,5,2',4',5'-hexachlorobiphenyl co-treated with Diethylhexyl Phthalate] promotes the reaction [Dietary Fats results in increased expression of ABCA1 mRNA] (PMID 23756648)
- [Tetrachlorodibenzodioxin co-treated with 2,4,5,2',4',5'-hexachlorobiphenyl co-treated with Diethylhexyl Phthalate co-treated with the compound] results in increased expression of ABCA17 mRNA (PMID 28433925)
- [Tetrachlorodibenzodioxin co-treated with 2,4,5,2',4',5'-hexachlorobiphenyl co-treated with Diethylhexyl Phthalate co-treated with the compound] results in decreased expression of ABCA2 mRNA (PMID 28433925)
- [Tetrachlorodibenzodioxin co-treated with 2,4,5,2',4',5'-hexachlorobiphenyl co-treated with Diethylhexyl Phthalate co-treated with the compound] results in decreased expression of ABCA3 mRNA (PMID 28433925)
- [Tetrachlorodibenzodioxin co-treated with 2,4,5,2',4',5'-hexachlorobiphenyl co-treated with Diethylhexyl Phthalate co-treated with the compound] results in increased expression of ABCA6 mRNA (PMID 28433925)
- [Tetrachlorodibenzodioxin co-treated with 2,4,5,2',4',5'-hexachlorobiphenyl co-treated with Diethylhexyl Phthalate co-treated with the compound] results in decreased expression of ABCA8B mRNA (PMID 28433925)
- [the compound co-treated with Stigmasterol] results in increased expression of ABCB11 mRNA (PMID 30245210)
- NR1H4 gene mutant form inhibits the reaction [[the compound co-treated with Stigmasterol] results in increased expression of ABCB11 mRNA] (PMID 30245210)
- [Tetrachlorodibenzodioxin co-treated with 2,4,5,2',4',5'-hexachlorobiphenyl co-treated with Diethylhexyl Phthalate co-treated with the compound] results in decreased expression of ABCB11 mRNA (PMID 28433925)
- [Tetrachlorodibenzodioxin co-treated with 2,4,5,2',4',5'-hexachlorobiphenyl co-treated with Diethylhexyl Phthalate co-treated with the compound] results in increased expression of ABCB1A mRNA (PMID 28433925)
- [Tetrachlorodibenzodioxin co-treated with 2,4,5,2',4',5'-hexachlorobiphenyl co-treated with Diethylhexyl Phthalate co-treated with the compound] results in increased expression of ABCB1B mRNA (PMID 28433925)
- [Tetrachlorodibenzodioxin co-treated with 2,4,5,2',4',5'-hexachlorobiphenyl co-treated with Diethylhexyl Phthalate co-treated with the compound] results in increased expression of ABCC3 mRNA (PMID 28433925)
- [Tetrachlorodibenzodioxin co-treated with 2,4,5,2',4',5'-hexachlorobiphenyl co-treated with Diethylhexyl Phthalate co-treated with the compound] results in increased expression of ABCC4 mRNA (PMID 28433925)
- [Tetrachlorodibenzodioxin co-treated with 2,4,5,2',4',5'-hexachlorobiphenyl co-treated with Diethylhexyl Phthalate co-treated with the compound] results in decreased expression of ABCC6 mRNA (PMID 28433925)
- [the compound co-treated with Diethylhexyl Phthalate co-treated with Dibutyl Phthalate co-treated with butylbenzyl phthalate co-treated with diethyl phthalate co-treated with di-n-octyl phthalate co-treated with diisodecyl phthalate co-treated with diisononyl phthalate] results in increased expression of ABCG5 mRNA (PMID 35739755)
- [Tetrachlorodibenzodioxin co-treated with the compound co-treated with 2,4,5,2',4',5'-hexachlorobiphenyl co-treated with Diethylhexyl Phthalate] promotes the reaction [Dietary Fats results in increased expression of ABCG8 mRNA] (PMID 23756648)
- [Tetrachlorodibenzodioxin co-treated with 2,4,5,2',4',5'-hexachlorobiphenyl co-treated with Diethylhexyl Phthalate co-treated with the compound] results in increased expression of ACAA1A mRNA (PMID 28433925)
- [Tetrachlorodibenzodioxin co-treated with 2,4,5,2',4',5'-hexachlorobiphenyl co-treated with Diethylhexyl Phthalate co-treated with the compound] results in increased expression of ACAA1B mRNA (PMID 28433925)
- [1-Methyl-3-isobutylxanthine co-treated with the compound co-treated with INS protein] results in increased expression of ACACA protein (PMID 26820058)
- [the compound co-treated with Diethylhexyl Phthalate co-treated with Dibutyl Phthalate co-treated with butylbenzyl phthalate co-treated with diethyl phthalate co-treated with di-n-octyl phthalate co-treated with diisodecyl phthalate co-treated with diisononyl phthalate] results in increased expression of ACACA mRNA (PMID 35739755)
- the compound results in increased expression of and results in increased phosphorylation of ACACA protein (PMID 28796629)
- [the compound results in increased susceptibility to sodium arsenite] which results in increased expression of ACACA mRNA (PMID 30208560)
- Curcumin inhibits the reaction [the compound results in increased expression of ACACA mRNA] (PMID 37701206)
- Curcumin inhibits the reaction [the compound results in increased expression of ACACA protein] (PMID 37701206)
- [Dietary Sucrose co-treated with Dietary Fats co-treated with the compound co-treated with Diethylhexyl Phthalate co-treated with Tetrachlorodibenzodioxin co-treated with 2,4,5,2',4',5'-hexachlorobiphenyl] results in decreased expression of ACACA mRNA (PMID 30722647)
- [sodium arsenite results in increased susceptibility to the compound] which results in increased expression of ACACA mRNA (PMID 30208560)
- [Vancomycin co-treated with Metronidazole co-treated with Ampicillin co-treated with Neomycin] inhibits the reaction [the compound results in decreased expression of ACACA protein] (PMID 37211107)
- [the compound co-treated with 1-Methyl-3-isobutylxanthine co-treated with Dexamethasone co-treated with INS protein] results in increased expression of ACACB mRNA (PMID 30665118)
- [the compound metabolite co-treated with 1-Methyl-3-isobutylxanthine co-treated with Dexamethasone co-treated with INS protein] results in increased expression of ACACB mRNA (PMID 30665118)
- Curcumin inhibits the reaction [the compound results in increased expression of ACACB mRNA] (PMID 37701206)
- Curcumin inhibits the reaction [the compound results in increased expression of ACACB protein] (PMID 37701206)
- [Vancomycin co-treated with Metronidazole co-treated with Ampicillin co-treated with Neomycin] inhibits the reaction [the compound results in decreased expression of ACACB protein] (PMID 37211107)
- [Tetrachlorodibenzodioxin co-treated with 2,4,5,2',4',5'-hexachlorobiphenyl co-treated with Diethylhexyl Phthalate co-treated with the compound] results in increased expression of ACAD11 mRNA (PMID 28433925)
- [the compound co-treated with Tetrachlorodibenzodioxin co-treated with 2,4,5,2',4',5'-hexachlorobiphenyl co-treated with Diethylhexyl Phthalate] affects the reaction [[Dietary Fats co-treated with Sucrose] affects the expression of ACADM mRNA] (PMID 25909471)
- [Tetrachlorodibenzodioxin co-treated with 2,4,5,2',4',5'-hexachlorobiphenyl co-treated with Diethylhexyl Phthalate co-treated with the compound] results in increased expression of ACADM mRNA (PMID 28433925)
- [Tetrachlorodibenzodioxin co-treated with 2,4,5,2',4',5'-hexachlorobiphenyl co-treated with Diethylhexyl Phthalate co-treated with the compound] results in decreased expression of ACAT2 mRNA (PMID 28433925)
- HDAC2 protein affects the reaction [the compound results in increased expression of ACHE mRNA] (PMID 34655688)
- HDAC2 protein affects the reaction [the compound results in increased expression of ACHE mRNA alternative form] (PMID 34655688)
- [the compound co-treated with Diethylhexyl Phthalate co-treated with Dibutyl Phthalate co-treated with butylbenzyl phthalate co-treated with diethyl phthalate co-treated with di-n-octyl phthalate co-treated with diisodecyl phthalate co-treated with diisononyl phthalate] results in increased expression of ACLY mRNA (PMID 35739755)
- [Tetrachlorodibenzodioxin co-treated with 2,4,5,2',4',5'-hexachlorobiphenyl co-treated with Diethylhexyl Phthalate co-treated with the compound] results in decreased expression of ACLY mRNA (PMID 28433925)
- [Tetrachlorodibenzodioxin co-treated with 2,4,5,2',4',5'-hexachlorobiphenyl co-treated with Diethylhexyl Phthalate co-treated with the compound] results in increased expression of ACOT1 mRNA (PMID 28433925)
- [Tetrachlorodibenzodioxin co-treated with 2,4,5,2',4',5'-hexachlorobiphenyl co-treated with Diethylhexyl Phthalate co-treated with the compound] results in increased expression of ACOT2 mRNA (PMID 28433925)
- [Tetrachlorodibenzodioxin co-treated with 2,4,5,2',4',5'-hexachlorobiphenyl co-treated with Diethylhexyl Phthalate co-treated with the compound] results in increased expression of ACOT3 mRNA (PMID 28433925)
- [Tetrachlorodibenzodioxin co-treated with 2,4,5,2',4',5'-hexachlorobiphenyl co-treated with Diethylhexyl Phthalate co-treated with the compound] results in increased expression of ACOT4 mRNA (PMID 28433925)
- [Tetrachlorodibenzodioxin co-treated with 2,4,5,2',4',5'-hexachlorobiphenyl co-treated with Diethylhexyl Phthalate co-treated with the compound] results in increased expression of ACOT5 mRNA (PMID 28433925)
- [Tetrachlorodibenzodioxin co-treated with 2,4,5,2',4',5'-hexachlorobiphenyl co-treated with Diethylhexyl Phthalate co-treated with the compound] results in increased expression of ACOT8 mRNA (PMID 28433925)
- [Tetrachlorodibenzodioxin co-treated with 2,4,5,2',4',5'-hexachlorobiphenyl co-treated with Diethylhexyl Phthalate co-treated with the compound] results in decreased expression of ACOT9 mRNA (PMID 28433925)
- [the compound co-treated with Diethylhexyl Phthalate co-treated with Dibutyl Phthalate co-treated with butylbenzyl phthalate co-treated with diethyl phthalate co-treated with di-n-octyl phthalate co-treated with diisodecyl phthalate co-treated with diisononyl phthalate] results in decreased expression of ACOX1 mRNA (PMID 35739755)
- [the compound co-treated with Tetrachlorodibenzodioxin co-treated with 2,4,5,2',4',5'-hexachlorobiphenyl co-treated with Diethylhexyl Phthalate] affects the reaction [[Dietary Fats co-treated with Sucrose] affects the expression of ACOX1 mRNA] (PMID 25909471)
- [Tetrachlorodibenzodioxin co-treated with 2,4,5,2',4',5'-hexachlorobiphenyl co-treated with Diethylhexyl Phthalate co-treated with the compound] results in increased expression of ACOX1 mRNA (PMID 28433925)
- [Tetrachlorodibenzodioxin co-treated with 2,4,5,2',4',5'-hexachlorobiphenyl co-treated with Diethylhexyl Phthalate co-treated with the compound] results in decreased expression of ACSL5 mRNA (PMID 28433925)
- [Tetrachlorodibenzodioxin co-treated with 2,4,5,2',4',5'-hexachlorobiphenyl co-treated with Diethylhexyl Phthalate co-treated with the compound] results in decreased expression of ACSM1 mRNA (PMID 28433925)
- [Tetrachlorodibenzodioxin co-treated with 2,4,5,2',4',5'-hexachlorobiphenyl co-treated with Diethylhexyl Phthalate co-treated with the compound] results in increased expression of ACSM3 mRNA (PMID 28433925)
- the compound inhibits the reaction [Estradiol results in increased expression of ACSS2 mRNA] (PMID 28476547)
- [Tetrachlorodibenzodioxin co-treated with 2,4,5,2',4',5'-hexachlorobiphenyl co-treated with Diethylhexyl Phthalate co-treated with the compound] results in decreased expression of ACSS2 mRNA (PMID 28433925)
- Acetylcysteine inhibits the reaction [[the compound co-treated with Dietary Fats co-treated with Cholesterol co-treated with Cholic Acid] results in increased expression of ACTA2 protein] (PMID 35622622)
- [the compound co-treated with Dietary Fats co-treated with Cholesterol co-treated with Cholic Acid] results in increased expression of ACTA2 protein (PMID 35622622)
- [the compound co-treated with Diethylhexyl Phthalate co-treated with Dibutyl Phthalate co-treated with butylbenzyl phthalate co-treated with diethyl phthalate co-treated with di-n-octyl phthalate co-treated with diisodecyl phthalate co-treated with diisononyl phthalate] results in increased expression of ACTA2 mRNA (PMID 35739755)
- [the compound co-treated with Diethylhexyl Phthalate co-treated with Dibutyl Phthalate co-treated with butylbenzyl phthalate co-treated with diethyl phthalate co-treated with di-n-octyl phthalate co-treated with diisodecyl phthalate co-treated with diisononyl phthalate] results in increased expression of ACTA2 protein (PMID 35739755)
- [the compound co-treated with Tretinoin] results in decreased expression of ACTA2 mRNA (PMID 30951980)
- the compound inhibits the reaction [Streptozocin results in decreased expression of ACTA2 protein] (PMID 35051763)
- ESR2 protein affects the reaction [the compound results in increased expression of ACTA2 protein] (PMID 35051763)
- rhosin inhibits the reaction [the compound results in increased expression of ACTB protein] (PMID 39527977)
- Y 27632 inhibits the reaction [the compound results in increased expression of ACTB protein] (PMID 39527977)
- [the compound co-treated with Tretinoin] results in decreased expression of ACTG2 mRNA (PMID 30951980)
- Fulvestrant inhibits the reaction [the compound results in decreased expression of ACVR2B mRNA] (PMID 14994273)
- [Dextran Sulfate co-treated with the compound] results in decreased expression of ACY1 protein (PMID 35999755)
- ADAM10 protein affects the reaction [ADAM17 protein affects the reaction [the compound results in increased secretion of HBEGF protein]] (PMID 28703301)
- [ADAM17 protein co-treated with ADAM10 protein] affects the reaction [the compound results in increased secretion of TGFA protein] (PMID 28703301)
- ADAM17 protein affects the reaction [the compound results in increased secretion of HBEGF protein] (PMID 28703301)
- [the compound co-treated with Tretinoin] results in decreased expression of ADAMTS1 mRNA (PMID 30951980)
- [the compound co-treated with Tretinoin] results in decreased expression of ADAMTS2 mRNA (PMID 30951980)
- [the compound co-treated with Tretinoin] results in decreased expression of ADGRE5 mRNA (PMID 30951980)
- [1-Methyl-3-isobutylxanthine co-treated with the compound co-treated with INS protein] results in increased expression of ADIPOQ protein (PMID 26820058)
- the compound inhibits the reaction [Dietary Fats results in decreased expression of ADIPOQ protein] (PMID 33265944)
- the compound inhibits the reaction [[INS protein co-treated with Dexamethasone co-treated with 1-Methyl-3-isobutylxanthine] results in increased expression of ADIPOQ mRNA] (PMID 22197818)
- MAP2K3 protein inhibits the reaction [MIR21A mRNA inhibits the reaction [the compound results in increased expression of ADIPOQ mRNA]] (PMID 26996129)
- MAP2K3 protein inhibits the reaction [MIR21A mRNA inhibits the reaction [the compound results in increased expression of ADIPOQ protein]] (PMID 26996129)
- MIR21A mRNA inhibits the reaction [the compound results in increased expression of ADIPOQ mRNA] (PMID 26996129)
- MIR21A mRNA inhibits the reaction [the compound results in increased expression of ADIPOQ protein] (PMID 26996129)
- [Tetrachlorodibenzodioxin co-treated with 2,4,5,2',4',5'-hexachlorobiphenyl co-treated with Diethylhexyl Phthalate co-treated with the compound] results in increased expression of ADIPOQ mRNA (PMID 32784060)
- [Tetrachlorodibenzodioxin co-treated with 2,4,5,2',4',5'-hexachlorobiphenyl co-treated with Diethylhexyl Phthalate co-treated with the compound] results in increased expression of ADORA1 mRNA (PMID 28433925)
- [Tetrachlorodibenzodioxin co-treated with 2,4,5,2',4',5'-hexachlorobiphenyl co-treated with Diethylhexyl Phthalate co-treated with the compound] results in increased expression of AGPAT1 mRNA (PMID 28433925)
- [Tetrachlorodibenzodioxin co-treated with 2,4,5,2',4',5'-hexachlorobiphenyl co-treated with Diethylhexyl Phthalate co-treated with the compound] results in increased expression of AGPAT9 mRNA (PMID 28433925)
- ATF3 protein affects the reaction [the compound results in increased expression of AGRP mRNA] (PMID 32575098)
- [the compound co-treated with Dietary Fats] results in increased expression of AGRP mRNA (PMID 23493373)
- Dactinomycin inhibits the reaction [the compound results in increased expression of AGRP mRNA] (PMID 32575098)
- [potassium bromate co-treated with the compound] affects the expression of AGTR2 mRNA (PMID 27082013)
- [XRCC6 gene mutant form results in increased susceptibility to potassium bromate] affects the reaction [[potassium bromate co-treated with the compound] affects the expression of AGTR2 mRNA] (PMID 27082013)
- [the compound co-treated with LIF protein] results in decreased expression of AHNAK mRNA (PMID 30951980)
- [the compound co-treated with Tretinoin] results in decreased expression of AHNAK mRNA (PMID 30951980)
- 2-methyl-2H-pyrazole-3-carboxylic acid (2-methyl-4-o-tolylazophenyl)amide inhibits the reaction [the compound affects the localization of AHR protein] (PMID 38200540)
- AHR protein affects the susceptibility to the compound (PMID 23928317)
- [the compound co-treated with Tetrachlorodibenzodioxin co-treated with 2,4,5,2',4',5'-hexachlorobiphenyl co-treated with Diethylhexyl Phthalate] affects the reaction [[Dietary Fats co-treated with Sucrose] affects the expression of AHR mRNA] (PMID 25909471)
- the compound inhibits the reaction [[Tetrachlorodibenzodioxin binds to AHR protein] which results in increased expression of CYP1A1 mRNA] (PMID 11061999)
- Centella asiatica extract inhibits the reaction [the compound results in increased expression of AHR protein] (PMID 38042274)
- [Dietary Sucrose co-treated with Dietary Fats co-treated with the compound co-treated with Diethylhexyl Phthalate co-treated with Tetrachlorodibenzodioxin co-treated with 2,4,5,2',4',5'-hexachlorobiphenyl] results in decreased expression of AHR mRNA (PMID 30722647)
- [Tetrachlorodibenzodioxin co-treated with 2,4,5,2',4',5'-hexachlorobiphenyl co-treated with Diethylhexyl Phthalate co-treated with the compound co-treated with Dietary Sucrose co-treated with Dietary Fats] results in decreased expression of AHR mRNA (PMID 32784060)
- [Tetrachlorodibenzodioxin co-treated with the compound co-treated with 2,4,5,2',4',5'-hexachlorobiphenyl co-treated with Diethylhexyl Phthalate co-treated with Dietary Fats] results in increased expression of AHR mRNA (PMID 23756648)
- [NR1H4 gene mutant form affects the susceptibility to the compound] which results in decreased expression of AIF1 mRNA (PMID 30245210)
- [the compound results in decreased methylation of AIRN intron] which results in decreased abundance of 5-hydroxymethylcytosine (PMID 30044229)
- [Dextran Sulfate co-treated with the compound] results in increased expression of AK1 protein (PMID 35999755)
- [potassium bromate co-treated with the compound] affects the expression of AKR1B10 mRNA (PMID 27082013)
- [XRCC6 gene mutant form results in increased susceptibility to potassium bromate] affects the reaction [[potassium bromate co-treated with the compound] affects the expression of AKR1B10 mRNA] (PMID 27082013)
- [Tetrachlorodibenzodioxin co-treated with 2,4,5,2',4',5'-hexachlorobiphenyl co-treated with Diethylhexyl Phthalate co-treated with the compound] results in increased expression of AKR1C14 mRNA (PMID 28433925)
- [the compound co-treated with 1-Methyl-3-isobutylxanthine co-treated with Dexamethasone co-treated with INS protein] results in increased expression of AKT1 mRNA (PMID 30665118)
- [the compound co-treated with 1-Methyl-3-isobutylxanthine co-treated with Dexamethasone co-treated with INS protein] results in increased phosphorylation of AKT1 protein (PMID 30665118)
- [the compound co-treated with Diethylhexyl Phthalate co-treated with Dibutyl Phthalate co-treated with butylbenzyl phthalate co-treated with diethyl phthalate co-treated with di-n-octyl phthalate co-treated with diisodecyl phthalate co-treated with diisononyl phthalate] results in increased phosphorylation of AKT1 protein (PMID 35739755)
- the compound inhibits the reaction [INS1 protein results in increased phosphorylation of AKT1 protein] (PMID 28483554)
- the compound inhibits the reaction [INS1 results in increased phosphorylation of AKT1 protein] (PMID 20488778)
- [ERBB2 protein results in increased susceptibility to the compound] which results in increased phosphorylation of AKT1 protein (PMID 38892447)
- [the compound co-treated with Diethylhexyl Phthalate co-treated with Dibutyl Phthalate co-treated with butylbenzyl phthalate co-treated with diethyl phthalate co-treated with di-n-octyl phthalate co-treated with diisodecyl phthalate co-treated with diisononyl phthalate] results in increased phosphorylation of AKT2 protein (PMID 35739755)
- [the compound co-treated with Diethylhexyl Phthalate co-treated with Dibutyl Phthalate co-treated with butylbenzyl phthalate co-treated with diethyl phthalate co-treated with di-n-octyl phthalate co-treated with diisodecyl phthalate co-treated with diisononyl phthalate] results in increased phosphorylation of AKT3 protein (PMID 35739755)
- [Dextran Sulfate co-treated with the compound] results in decreased expression of ALB protein (PMID 35999755)
- [Tetrachlorodibenzodioxin co-treated with 2,4,5,2',4',5'-hexachlorobiphenyl co-treated with Diethylhexyl Phthalate co-treated with the compound] results in decreased expression of ALDH1B1 mRNA (PMID 28433925)
- [Tetrachlorodibenzodioxin co-treated with 2,4,5,2',4',5'-hexachlorobiphenyl co-treated with Diethylhexyl Phthalate co-treated with the compound] results in increased expression of ALDH3A2 mRNA (PMID 28433925)
- [the compound co-treated with Diethylhexyl Phthalate co-treated with Dibutyl Phthalate co-treated with butylbenzyl phthalate co-treated with diethyl phthalate co-treated with di-n-octyl phthalate co-treated with diisodecyl phthalate co-treated with diisononyl phthalate] results in increased expression of ALPL protein (PMID 35739755)
- [the compound co-treated with Diethylhexyl Phthalate] results in decreased expression of AMH mRNA (PMID 22828881)
- [the compound co-treated with Diethylhexyl Phthalate] results in decreased expression of AMH protein (PMID 22828881)
- [the compound co-treated with Tretinoin] results in decreased expression of ANGPTL4 mRNA (PMID 30951980)
- [Dietary Sucrose co-treated with Dietary Fats co-treated with the compound co-treated with Diethylhexyl Phthalate co-treated with Tetrachlorodibenzodioxin co-treated with 2,4,5,2',4',5'-hexachlorobiphenyl] results in increased expression of ANGPTL4 mRNA (PMID 30722647)
- [Tetrachlorodibenzodioxin co-treated with 2,4,5,2',4',5'-hexachlorobiphenyl co-treated with Diethylhexyl Phthalate co-treated with the compound] results in increased expression of ANGPTL4 mRNA (PMID 28433925)
- [the compound co-treated with Tretinoin] results in decreased expression of ANXA1 mRNA (PMID 30951980)
- [the compound co-treated with Tretinoin] results in decreased expression of ANXA3 mRNA (PMID 30951980)
- [the compound co-treated with Tretinoin] results in decreased expression of ANXA6 mRNA (PMID 30951980)
- [Tetrachlorodibenzodioxin co-treated with 2,4,5,2',4',5'-hexachlorobiphenyl co-treated with Diethylhexyl Phthalate co-treated with the compound] results in decreased expression of AOX3 mRNA (PMID 28433925)
- [the compound co-treated with Diethylhexyl Phthalate co-treated with diethyl phthalate co-treated with diisononyl phthalate co-treated with di-n-octyl phthalate co-treated with Dibutyl Phthalate co-treated with butylbenzyl phthalate co-treated with diisodecyl phthalate] results in increased expression of APAF1 mRNA (PMID 37364641)
- Melatonin promotes the reaction [the compound results in increased expression of APEX1 mRNA] (PMID 36633214)
- [the compound co-treated with Stigmasterol] results in increased expression of APOA1 mRNA (PMID 30245210)
- the compound inhibits the reaction [GW 4064 results in increased expression of APOA1 mRNA] (PMID 30245210)
- GW 4064 inhibits the reaction [the compound results in increased expression of APOA1 mRNA] (PMID 30245210)
- [LDLR protein affects the susceptibility to the compound] which affects the expression of APOA1 mRNA (PMID 31842455)
- NR1H4 gene mutant form inhibits the reaction [[the compound co-treated with Stigmasterol] results in increased expression of APOA1 mRNA] (PMID 30245210)
- [Dextran Sulfate co-treated with the compound] results in decreased expression of APOA2 protein (PMID 35999755)
- [Dextran Sulfate co-treated with the compound] results in increased expression of APOA4 protein (PMID 35999755)
- [Tetrachlorodibenzodioxin co-treated with 2,4,5,2',4',5'-hexachlorobiphenyl co-treated with Diethylhexyl Phthalate co-treated with the compound] results in increased expression of APOA4 mRNA (PMID 28433925)
- [Dietary Sucrose co-treated with Dietary Fats co-treated with the compound co-treated with Diethylhexyl Phthalate co-treated with Tetrachlorodibenzodioxin co-treated with 2,4,5,2',4',5'-hexachlorobiphenyl] results in decreased expression of APOA5 mRNA (PMID 30722647)
- [the compound co-treated with LIF protein] results in decreased expression of APOB mRNA (PMID 30951980)
- [Dextran Sulfate co-treated with the compound] results in increased expression of APOC2 protein (PMID 35999755)
- [the compound co-treated with Diethylhexyl Phthalate co-treated with Tetrachlorodibenzodioxin co-treated with 2,4,5,2',4',5'-hexachlorobiphenyl] results in decreased expression of APOC3 mRNA (PMID 30722647)
- [Dietary Fats co-treated with Dietary Sucrose] inhibits the reaction [[the compound co-treated with Diethylhexyl Phthalate co-treated with Tetrachlorodibenzodioxin co-treated with 2,4,5,2',4',5'-hexachlorobiphenyl] results in decreased expression of APOC3 mRNA] (PMID 30722647)
- [Dietary Sucrose co-treated with Dietary Fats co-treated with the compound co-treated with Diethylhexyl Phthalate co-treated with Tetrachlorodibenzodioxin co-treated with 2,4,5,2',4',5'-hexachlorobiphenyl] results in increased expression of APOC3 mRNA (PMID 30722647)
- [Tetrachlorodibenzodioxin co-treated with 2,4,5,2',4',5'-hexachlorobiphenyl co-treated with Diethylhexyl Phthalate co-treated with the compound] results in increased expression of APOL7A mRNA (PMID 28433925)
- [Tetrachlorodibenzodioxin co-treated with 2,4,5,2',4',5'-hexachlorobiphenyl co-treated with Diethylhexyl Phthalate co-treated with the compound] results in decreased expression of APOM mRNA (PMID 28433925)
- [the compound co-treated with LIF protein] results in decreased expression of AQP3 mRNA (PMID 30951980)
- Dexamethasone inhibits the reaction [the compound results in decreased expression of AQP5 protein] (PMID 26283537)
- AR protein results in increased susceptibility to the compound (PMID 24265451, 25434310)
- [the compound co-treated with Diethylhexyl Phthalate co-treated with Tetrachlorodibenzodioxin co-treated with 2,4,5,2',4',5'-hexachlorobiphenyl] affects the expression of AR mRNA (PMID 30722647)
- [the compound co-treated with Diethylhexyl Phthalate] results in decreased expression of AR mRNA (PMID 22828881)
- the compound inhibits the reaction [Dihydrotestosterone binds to AR protein] (PMID 12805653)
- the compound inhibits the reaction [Ovalbumin results in increased expression of AR mRNA] (PMID 31788436)
- the compound promotes the reaction [NCOR1 protein binds to AR protein] (PMID 28645579)
- the compound promotes the reaction [NCOR2 protein binds to AR protein] (PMID 28645579)

Compound: bisphenol A (MeSH C006780)
